# borrelidin
Type: natural product

Targets:
- Plasmodium falciparum threonyl-tRNA synthetase [ThrRS] (pIC50 9.0; plasmodium falciparum 3d7; Parasite lactate dehydrogenase (pLDH ) assay following 96 hours in culture; PMID 25489076)
- Plasmodium falciparum threonyl-tRNA synthetase (pIC50 8.7; plasmodium falciparum fcr3; Parasite lactate dehydrogenase (pLDH ) assay; PMID 14563165)
- Plasmodium falciparum threonyl-tRNA synthetase [ThrRS] (pIC50 8.9; plasmodium falciparum 3d7; Parasite lactate dehydrogenase (pLDH ) assay following 48 hours in culture; PMID 25489076)
- Plasmodium falciparum threonyl-tRNA synthetase (pIC50 8.7; plasmodium falciparum k1; Parasite lactate dehydrogenase (pLDH ) assay.; PMID 14563165)